Caption: Schematic illustrating that phosphorylated MAP4 promotes hypoxic endothelial cell migration and proliferation. The hypoxic environment stimulates the activation of the p38/MAPK signaling pathway and consequently induces the phosphorylation of MAP4 at S768 and S787. Once phosphorylated, MAP4 detaches from MTs; this results in the depolymerization of MTs, which is required for the migration and proliferation of ECs.
Paper: Phosphorylation of Microtubule- Associated Protein 4 Promotes Hypoxic Endothelial Cell Migration and Proliferation. Junhui Zhang, et al. Front Pharmacol. 2019;10:368. PMC6476958, F7
Pathway figure: Schematic illustrating that phosphorylated MAP4 promotes hypoxic endothelial cell migration and proliferation
